A lipid-related gene of Macaca mulatta (LIPID MAPS Proteome Database).

GO function: serine C-palmitoyltransferase activity (IEA)
GO component: serine C-palmitoyltransferase complex (IEA)
Domains: Small subunit of serine palmitoyltransferase-like

Together, these records describe SPTSSA, serine palmitoyltransferase, small subunit A (Macaca mulatta).